Relations of Homo sapiens HHIPL2 in Comparative Toxicogenomics Database, through Pathway Commons
This database curates links between chemicals and genes. Its gene-to-gene pairs are inferred by rule, often only because both genes are linked to the same chemical, so the cited papers may not show a direct effect.

HHIPL2 has its expression controlled by NOG [PMID 27188386].
HHIPL2 is affected by (-)-epigallocatechin 3-gallate [PMID 31195006]; 17beta-estradiol [PMID 19619570]; 2,3,7,8-tetrachlorodibenzodioxine [PMID 19619570]; Arsenic Trioxide [PMID 29633893]; N(alpha)-methyl-L-tryptophan [PMID 31054353]; azathioprine [PMID 22623647]; benzo[a]pyrene [PMID 27901495]; butanal [PMID 26079696]; caffeine [PMID 31195006]; calcitriol [PMID 21592394]; dorsomorphin [PMID 27188386]; ethylparaben [PMID 37690743]; mono(2-ethylhexyl) phthalate [PMID 36695872]; phenylmercury acetate [PMID 26272509, 27188386]; propanal [PMID 26079696]; rotenone [PMID 29955902]; silicon dioxide [PMID 25895662]; sodium arsenite [PMID 34032870]; testosterone [PMID 21592394]; valproic acid [PMID 23179753, 24383497, 26272509, 27188386, 28001369].